Caption: Schematic depicting circHIPK3 upregulation exacerbates podocyte injuries and proteinuria in DKD through facilitating transcriptional activation of EDA2R in a FUS dependent manner. Under diabetic conditions, upregulated circHIPK3 facilitates the enrichment of FUS on EDA2R promoter, resulting in activation of EDA2R-mediated apoptosis signaling pathway in podocytes.
Paper: Regulation of Podocyte Injury by CircHIPK3/FUS Complex in Diabetic Kidney Disease. Feng Liu, et al. Int J Biol Sci. 2022;18(15):5624-5640. PMC9576511, F7
Pathway figure: Podocyte Injury by CircHIPK3/FUS Complex in Diabetic Kidney Disease
